Curated chemical-gene interactions, Comparative Toxicogenomics Database
Organism: Apis mellifera

The compound results in increased activity of protein:
- HSTRPA (PMID 29445768)

Interactions in context:
- [the compound results in increased activity of HSTRPA protein] which results in increased uptake of Calcium (PMID 29445768)

Compound: geraniol (MeSH C007836)
